NDUFA4: pathway-derived functional interactions
Reactome functional interaction network. Organism: Homo sapiens.

NDUFA4 inhibits (-) and is acted on by [activation, inhibition] HIGD1C.
NDUFA4 is acted on by [activation] HIGD1A, HIGD2A, RAB5IF.
NDUFA4 is functionally linked, without direction, to [catalysis, inhibition] CYCS.
NDUFA4 is functionally linked, without direction, to [same complex, same reaction, shared input] COX4I1, COX4I2, COX5A, COX6A1, COX6A2, COX6B1, COX6B2, COX6C, COX7A1, COX7A2, COX7A2L, COX7B, COX7C, COX8A, COX8C, MT-CO1, MT-CO2, MT-CO3.
NDUFA4 is functionally linked, without direction, to [same complex, same reaction] COX5B.
NDUFA4 is functionally linked, without direction, to [shared input] CMC1, COA1, COA3, COX14, SMIM20, SURF1.